Candidate Homo sapiens genes, from OCR of the figure and alias matching: IGF1, IDE, IL1R1, MTOR, BDNF
Candidate Mus musculus genes, from OCR of the figure and alias matching: Ide, Mtor, Bdnf

Caption: Potential neuroprotective mechanisms of antidiabetic drugs in the context of Parkinson’s disease dementia. ChIs block ACh degradation by ChE allowing ACh to bind to either the mAChR or nicotinic receptors resulting in MAP kinase signalling. IGF-1 or insulin bind to the IR activating MAP kinase signalling, promoting cell growth and synaptic plasticity via BDNF, or the PI3 K/AKT signalling pathway, resulting in cell proliferation and survival via modulating multiple downstream targets including mTOR, GSK-3β, FoxO and NFκB. DPP-IV inhibitors block the degradation of GLP-1 by DDP-IV, promoting signalling, while GLP-1 analogues directly promote GLP-1R signalling, which increases cAMP activating of the aforementioned signalling pathways and also activates the PKA signalling pathway resulting in the activation of CREB and resultant gene transcription. Proinflammatory cytokines, which are elevated in Parkinson’s disease, such as TNFα and IL-1 promote pro-inflammatory cytokine release via NFκB signalling and can also inhibit insulin and IGF-1 signalling, resulting in the disruption of MAP kinase and PI3 K signalling. In contrast to this, glitazones can activate PPARγ, resulting in gene transcription of neuroprotective mediators. PGC-1α can bind to various transcription factors including PPARγ and exerts a neuroprotective effect. The insulin degrading enzyme can target α-syn, binding to α-syn oligomers inhibiting the formation of fibrils. α-syn alpha-synuclein, ACh acetylcholine, AKT protein kinase B, ChE cholinesterase, ChI cholinesterase inhibitor, BDNF brain-derived neurotrophic factor, cAMP cyclic adenosine monophosphate, CREB cyclic adenosine monophosphate response element-binding protein, DPP-IV dipeptidyl peptidase IV, FoxO forkhead box O, GLP-1 glucagon-like peptide-1, GLP1R glucagon-like peptide-1 receptor, GSK3β glycogen synthase kinase-3β, IDE insulin degrading enzyme, IGF-1 insulin growth factor-1, IL-1 interleukin-1, IR insulin receptor, mAChR muscarinic acetylcholine receptors, MAP mitogen-activated protein, mTOR mammalian target of rapamycin, NFκB nuclear factor-κB, PI3 K phosphatidylinositol 3 kinase pathway, PGC-1α PPARγ coactivator 1α, PKA protein kinase A, PPARγ proliferator-activated receptor-γ, TNFα tumour necrosis factor-α
Paper: Novel Treatment Opportunities Against Cognitive Impairment in Parkinson’s Disease with an Emphasis on Diabetes-Related Pathways. Holly Green, et al. CNS Drugs. 2019;33(2):143-160. PMC6373401, F1
Pathway figure: Neuroprotective mechanisms of antidiabetic drugs in the context of Parkinson’s disease dementia
